Curated chemical-gene interactions, Comparative Toxicogenomics Database
Organism: Cricetinae

The compound results in increased expression of mRNA:
- DDIT3 (PMID 12730611)

Compound: Mebendazole (MeSH D008463)
